MNXR129655: reaction in the MetaNetX namespace

Reaction: Arginine-4-nitroanilide + H2O = 4-nitroaniline + arginine
Mass and charge balanced.
EC numbers: 3.4.11.3 (cystinyl aminopeptidase); 3.4.11.6 (aminopeptidase B); 3.4.22.40 (bleomycin hydrolase)

The same reaction in each source database:
- SABIO-RK 10368: H2O + Arginine-4-nitroanilide = Arginine + 4-Nitroaniline
